C1x-C1y:*-O7x:C1y+C2x-C1y+C2x; O1a-O7a:*-C7a:C1b-C1b; O6a-O7x:*-C1y:C6a-C7x
KEGG reaction class RC02033 (atom-type changes at the reaction centre, the different atoms and the matched atoms)

[Substrate-product pairs]
  Asperuloside / Geniposidic acid

[Reactions]
  Geniposidic acid <=> Asperuloside (R05900)

[Pathways]
  Monoterpenoid biosynthesis (rn00902)
  Biosynthesis of secondary metabolites (rn01110)
